Organism: Bacteroides thetaiotaomicron VPI-5482
EC: 4.2.1.20
Specific function: The alpha subunit is responsible for the aldol cleavage of indoleglycerol phosphate to indole and glyceraldehyde 3-phosphate.
Domains: Trp_syntA (PF00290)

Pathways:
Biosynthesis of amino acids (map01230); Biosynthesis of secondary metabolites (map01110); Glycine, serine and threonine metabolism (map00260); L-tryptophan biosynthesis; Phenylalanine, tyrosine and tryptophan biosynthesis (map00400)

Gene Ontology:
Biological process: tryptophan biosynthetic process
Cellular component: cytosol
Molecular function: tryptophan synthase activity

References:
PMID 12663928

Protein: Tryptophan synthase alpha chain (gene TRPA, UniProt Q8AAD8, HMDBP13029)